N-formylglutamate deformylase
KEGG ortholog K01458
Symbol: hutG
EC: 3.5.1.68

[Reactions catalysed]
- N-Formyl-L-glutamate + H2O <=> Formate + L-Glutamate (R00525)

[Pathways]
- Histidine metabolism (map00340)
- Glyoxylate and dicarboxylate metabolism (map00630)
- Metabolic pathways (map01100)

[Modules]
- Histidine degradation, histidine => N-formiminoglutamate => glutamate (M00045)

[Functional classification]
- Enzymes > 3. Hydrolases > 3.5  Acting on carbon-nitrogen bonds, other than peptide bonds > 3.5.1  In linear amides > 3.5.1.68  N-formylglutamate deformylase

[Genes in model organisms]
- Pseudomonas aeruginosa PAO1: hutG

[Cross-references]
- GO: 0050129

[References]
- Zhang XX and Rainey PB. Genetic analysis of the histidine utilization (hut) genes in Pseudomonas fluorescens SBW25. Genetics 176:2165-76 (2007) doi:10.1534/genetics.107.075713
